Reaction: acetyl-CoA (MNXM1104266) + 6 malonyl-CoA (MNXM1106093) + 17 H(+) (MNXM1) + 12 NADPH (MNXM738702) = 6 CO2 (MNXM13) + tetradecanoate (MNXM314) + 12 NADP(+) (MNXM5) + 7 CoA (MNXM727276) + 5 H2O (WATER)
Mass and charge balanced.

The same reaction in each source database:
- BiGG: 6 CO2 CO2 + 7 Coenzyme A + 5 H2O H2O + 12 Nicotinamide adenine dinucleotide phosphate + Tetradecanoate (n-C14:0) = Acetyl-CoA + 17 H+ + 6 Malonyl CoA C24H33N7O19P3S + 12 Nicotinamide adenine dinucleotide phosphate - reduced
- ModelSEED: 12 NADPH + Acetyl-CoA + 17 H+ + 6 Malonyl-CoA = 5 H2O + 12 NADP + 7 CoA + 6 CO2 + Myristic acid

Names: B-ketoacyl synthetase (n-C14:0); b-ketoacyl synthetase (n-C14:0); KAS2; beta-ketoacyl-[acyl-carrier-protein] synthase I
EC numbers: 2.3.1.41 (beta-ketoacyl-[acyl-carrier-protein] synthase I)
Source identifiers: BiGG KAS2, ModelSEED rxn05744
MetaNetX MNXR188305
